Organism: Homo sapiens
Source: HPA subcellular, location

Members (604):
1. ABHD8, ABL1, ABRAXAS1, ACAA2, ACD, ACP4, AFF4, AGL, AHCTF1, ALX1, AMER1, AMER3, AMZ2, ANGEL2, ANKMY1, ANKRD29, ANKRD62, ANKZF1, AOX1, APBB3, APOL6, ARHGAP35, ARHGEF19, ARMT1, ARNT, ATF7IP, ATMIN, ATP8B1, ATRX, BABAM1, BANP, BCL11A, BCL9, BECN1, BHLHE40, BLMH, BMI1, BNC2, BOC, BOLA3, BRCA1, BRF1, BTN3A3, C11orf54, C11orf71, C16orf87, C19orf44, C1GALT1, C21orf58, C4orf33
2. C4orf54, C8orf58, C9orf153, CABLES1, CACNA1G, CAND2, CASP8AP2, CBX1, CBX3, CBX4, CBX6, CCAR2, CCDC102A, CCDC159, CCDC188, CCDC82, CCNA1, CCNDBP1, CCNI, CCNL1, CDCP1, CDKN1A, CDKN1C, CDT1, CENPB, CENPC, CENPI, CENPO, CENPT, CFAP337, CFAP36, CFLAR, CGAS, CGNL1, CHAMP1, CHFR, CHN2, CIB1, CLCF1, CLIC3, CLK2, CLMN, CNOT7, COIL, CORIN, CPLANE2, CREB5, CREBBP, CRTC1, CSF1
3. CSTF2, CTCFL, DALRD3, DAPL1, DAXX, DBF4, DCANP1, DCLRE1B, DDX20, DEPTOR, DGCR8, DHX35, DHX8, DIPK1B, DKK3, DLX6, DNAJC28, DNMBP, DPH7, DRG1, DSN1, DTWD2, DTX1, DVL2, DYNC2I2, EAF1, EBF2, EBLN2, EEFSEC, EFCAB12, EFCAB5, EFHB, EHMT1, EIF2D, EIF4H, ELF2, ELF4, ELL, ELMOD2, ENOPH1, EPB41, EPC1, ERCC4, ERCC6, ESRP1, EVPLL, EXO1, EXOC6B, EXOSC1, EYA1
4. FAAP20, FAM163B, FANCD2, FANCL, FAS, FBXL3, FBXO48, FERRY3, FGF2, FGF23, FGGY, FHAD1, FLI1, FLYWCH1, FOXC2, FOXF2, FOXQ1, FZD2, GABARAPL2, GALNT17, GARIN1B, GATA4, GCNT7, GEMIN2, GEMIN4, GEMIN5, GEMIN6, GIPC3, GLIS1, GMFB, GMFG, GNL3, GON4L, GPR143, GSDMA, GTF2B, GTF3C6, GTPBP1, H1-0, HACE1, HAND1, HBS1L, HDC, HDLBP, HELB, HES6, HEY2, HGH1, HHEX, HIF1A
5. HIKESHI, HIPK3, HIVEP1, HMBOX1, HOPX, HOXA10, HOXA4, HOXB7, HOXC10, HOXD3, ICE1, ICE2, ID2, IDH1, IGHMBP2, IKZF2, IKZF4, INAVA, INCA1, INCENP, INF2, INO80, INO80B, INTS12, INTS13, INTS14, INTS6L, INTS7, IRAG1, ISX, ITGB1BP1, IVL, JRK, KAT6B, KCNE4, KCTD13, KDM5A, KIF18B, KLF11, KLHDC2, KLHL17, KLHL18, KMT2E, KNL1, L3MBTL1, LACTBL1, LAGE3, LARS1, LBX1, LETM2
6. LHFPL2, LHX5, LPAR4, LRRC2, LRRC41, LRRC46, LRRC73, LRRC9, LRRN4CL, LSG1, LSM10, LSM11, LYRM4, LYSMD2, MAF, MAGEA11, MAML2, MAU2, MCIDAS, MDC1, MEAF6, MED11, MED14, MED19, MED7, MESD, METTL3, MKNK2, MRPL36, MRPL44, MSANTD2, MSANTD3, MSH3, MTBP, MTMR10, MYCT1, MYH9, MYO1C, NAA15, NBR1, NCAM2, NCOA2, NCOA7, NDUFS3, NEFH, NELFA, NELFCD, NELFE, NEMF, NEUROG1
7. NFATC1, NFIL3, NFKBID, NHLH2, NKX2-4, NLGN1, NMNAT1, NOCT, NOP10, NOVA2, NPAS4, NPAT, NPHP4, NR1D1, NR2E1, NRIP2, NSMCE2, NT5C3A, NUDT21, NUDT9, NUFIP2, NUP210L, NUTM2A, NUTM2B, NUTM2D, NUTM2E, NUTM2F, NUTM2G, OBI1, OGFOD2, OTP, PABIR1, PABPC1L, PALM3, PAPOLG, PARG, PARP11, PARP3, PBX1, PBX3, PCNP, PDGFRA, PGP, PGRMC2, PHPT1, PHTF1, PIR, PKN2, PLAGL1, PLEKHA2
8. PLEKHH2, PLSCR4, PLXDC2, PML, PMS1, PNMA8A, POLE2, POLG2, POLR3G, POU6F1, PPM1M, PPME1, PPP1R10, PPP1R14A, PPP2R3C, PPWD1, PRDM15, PRDM5, PRDM8, PRKAG1, PRPF40B, PRR19, PRR23A, PRR23B, PRR23C, PRRC2B, PRRX2, PSKH2, PSMA1, PSMB7, PSMC3, PSME1, PSMG2, PSTK, PTK6, PTPN23, PTPRJ, PUS10, RAD18, RAD50, RAD51B, RAD9A, RALBP1, RANBP17, RANBP9, RAPGEF5, RAPH1, RASL11A, RASL11B, RERE
9. REXO1, RFX8, RGS10, RIBC1, RMI1, RNF168, RNF169, RNF2, RNF32, RNF34, RNF4, RNF41, RNPEPL1, RO60, RORC, RP2, RPA2, RPL4, RTN1, RXRG, S100A14, SAFB2, SAGE1, SAP18, SAP25, SASH3, SATB1, SBF1, SCAF11, SCARF2, SCHIP1, SCMH1, SCN1A, SCRT1, SEMA6A, SENP7, SERF1A, SETBP1, SFT2D1, SGO2, SH3BGRL3, SH3BP5, SHCBP1, SHISA2, SHOC1, SIM2, SIPA1L2, SIRPB2, SKI, SKIC2
10. SKIDA1, SLC10A5, SLC27A6, SLC3A1, SLC5A7, SLTM, SMAD6, SMCHD1, SMIM2, SMN1, SMNDC1, SMS, SNAPC2, SNAPC3, SNRPA1, SNRPD3, SP100, SPAG5, SPATA31H1, SPEF2, SPMIP3, SRCAP, SRP19, STAG1, STAP1, STAT4, STK10, STK16, STK32B, STK35, STK4, SUDS3, SUGP2, SUGT1, SUMO1, SUMO2, SUMO3, SUMO4, SUZ12, SVBP, SYCP1, TAMALIN, TARBP2, TBC1D10C, TBX1, TC2N, TCAF1, TCF20, TCF7L2, TDP2
11. TELO2, TERF1, TERF2, TERF2IP, THNSL1, THRB, TIGD1, TIGD2, TINF2, TLE2, TMA7, TMEM132E, TMEM255A, TMEM62, TMEM94, TNIP3, TNKS, TOE1, TONSL, TOPBP1, TP53BP1, TPP2, TRAF3IP1, TRAK2, TRIM22, TRIM25, TRIP4, TRMT11, TRMT13, TRMT2B, TRMT44, TSACC, TSC22D1, TSKU, TSPAN15, TSSK1B, TSSK3, TTC9, TYMP, UBAP1L, UBASH3B, UBE2M, UBE2O, UBN1, UIMC1, UNC80, UPK3A, UQCC2, USP15, USP28
12. USP7, VIRMA, WDPCP, WDR31, WDR76, WRAP53, WWTR1, XPA, XRRA1, YARS1, YARS2, YME1L1, YTHDC2, YY1, YY2, ZBED2, ZBTB20, ZBTB4, ZBTB45, ZBTB5, ZC3H8, ZCCHC12, ZFAND5, ZFAT, ZIC2, ZKSCAN1, ZNF143, ZNF174, ZNF20, ZNF202, ZNF221, ZNF222, ZNF226, ZNF234, ZNF239, ZNF26, ZNF300, ZNF32, ZNF341, ZNF350, ZNF433, ZNF470, ZNF511, ZNF514, ZNF565, ZNF662, ZNF717, ZNF778, ZNF786, ZNF792
13. ZNF8, ZNF829, ZSCAN12, ZWINT

Category: Nuclear bodies